Automatic matches of the figure's words to Homo sapiens gene names (unchecked): ERVW-4, HCN2, TRIM3, MED25, MED9, CUL1, CUL2, CUL3, CUL4A, CUL4B, CUL5, CUL7, ZNF346, SOCS1, MTBSX

Caption: Regulation of the jasmonate signaling pathway by MYC2 transcription factors. The dynamic regulation of the JA signaling pathway, mediated by MYC2 transcription factors across various stages, depicts the complex interactions among key components, including MYC2, MED25, and JAZ proteins. Initialization: Interaction between MYC2 and JAZ proteins, which are characterized by NT, Jas, ZIM, and EAR domains. At this stage, JAZ proteins exert repressive functions through interactions with NINJA and TPL, effectively inhibiting MYC2 activity. Activation: Following stimulation by JA-Ile, MYC2 is released from JAZ-mediated repression. The F-box protein COI1 targets JAZ proteins for degradation, liberating MYC2 from inhibition. Subsequently, MYC2 forms a complex with MED25, recruiting RNA polymerase II and other co-activators such as HAC1 to initiate transcription of JA-responsive genes. Intensification: MED25 facilitates the recruitment of RNA Polymerase II to promoters of JA-responsive genes, supported by MYC2 binding to G-box elements. Additionally, transcription is further enhanced by the modulation of chromatin structure, specifically through acetylation of Histone 3 Lysine 9 (H3K9ac), to enable more efficient transcription. The yellow circle indicates a chromatin-associated protein complex binding site where key transcriptional regulators converge at JA-responsive promoters to mediate dynamic chromatin remodeling and gene activation or repression
Paper: The Role of MYC2 Transcription Factors in Plant Secondary Metabolism and Stress Response Mechanisms. Tuo Zeng, et al. Plants (Basel). 2025 Apr;14(8). PMC12030399, F1
Pathway figure: The jasmonate signaling pathway by MYC2 transcription factors
